TPD52 (Homo sapiens): relations recorded in PhosphoSitePlus

TPD52 has its phosphorylation controlled by CAMK2D [PMID 17287340, 18212344, 18452278, 18669648, 18707149, 18832449 and 29 more]; MAPK1 [PMID 22617229, 27362937, 35194188]; MAPK3 [PMID 22617229, 27362937, 35194188].